Sugar specific PTS proteins

Organism: Bacillus subtilis 168
Source: SubtiWiki functional category

Parent categories: Cellular processes > Transporters > Phosphotransferase system

Genes and their functions:
- bglP (BSU_39270): beta-glucoside uptake and phosphorylation, control of licT activity
   product: beta-glucoside permease of the phosphotransferase system
   EC: 2.7.1.69
   localization: cell membrane [PMID 23475962]
- fruA (BSU_14400): fructose uptake and phosphorylation
   product: fructose-specific PTS, EIIABC
   EC: 2.7.1.69
   reaction: D-fructose + Nπ-phospho-L-histidyl-[protein] => D-fructose 1-phosphate + L-histidyl-[protein] (according to UniProt)
   localization: cell membrane (homogeneous) [PMID 16479537]
- gamP (BSU_02350): glucosamine uptake and phosphorylation
   product: glucosamine-specific PTS, EIICBA
   EC: 2.7.1.69
   reaction: protein EIIA Npi-phospho-L-histidine + protein EIIB => protein EIIA + protein EIIB Npi-phospho-L-histidine/cysteine (according to UniProt)
   localization: membrane [PMID 18763711]
- gmuA (BSU_05820): glucomannan uptake and phosphorylation
   product: glucomannan-specific lichenan-specific PTS, EIIA component
- gmuB (BSU_05810): glucomannan uptake and phosphorylation
   product: glucomannan-specific lichenan-specific PTS, EIIB component
   reaction: D-cellobiose + Nπ-phospho-L-histidyl-[protein] => 6-phospho-β-D-glucosyl-(1→4)-D-glucose + L-histidyl-[protein] (according to UniProt)
- gmuC (BSU_05830): glucomannan uptake and phosphorylation
   product: glucomannan-specific lichenan-specific PTS, EIIC component
   localization: cell membrane (according to UniProt)
- levD (BSU_27070): fructose uptake and phosphorylation
   product: fructose-specific PTS, EIIA component
   EC: 2.7.1.69
   localization: cytoplasm (according to Swiss-Prot)
- levE (BSU_27060): fructose uptake and phosphorylation, control of levR activity
   product: fructose-specific PTS, EII component
   EC: 2.7.1.69
   reaction: D-fructose + Nπ-phospho-L-histidyl-[protein] => D-fructose 1-phosphate + L-histidyl-[protein] (according to UniProt)
   localization: cytoplasm [PMID 2117666]
- levF (BSU_27050): fructose uptake and phosphorylation
   product: fructose-specific PTS, EIIC component
   localization: cell membrane (according to UniProt)
- levG (BSU_27040): fructose uptake and phosphorylation
   product: fructose-specific fructose-specific PTS, EIID component
   localization: cell membrane (according to UniProt)
- licA (BSU_38570): lichenan uptake and phosphorylation
   product: lichenan-specific PTS, EIIA component
   localization: cytoplasm (according to Swiss-Prot)
- licB (BSU_38590): lichenan uptake and phosphorylation, control of LicR activity
   product: lichenan-specific PTS, EIIB component
   EC: 2.7.1.69
   modification: phosphorylation on Ser-37 [PMID 17218307]
   localization: cytoplasm (according to Swiss-Prot)
- licC (BSU_38580): lichenan uptake and phosphorylation
   product: lichenan-specific lichenan-specific PTS, EIIC component
   localization: cell membrane (according to UniProt)
- malP (BSU_08200): maltose uptake and phosphorylation
   product: maltose-specific PTS, EIICB
   EC: 2.7.1.69
   reaction: D-maltose + Nπ-phospho-L-histidyl-[protein] => α-maltose 6'-phosphate + L-histidyl-[protein] (according to UniProt)
   localization: cell membrane (according to UniProt)
- manP (BSU_12010): mannose uptake and phosphorylation, control of manR activity
   product: mannose-specific PTS, EIIBCA
   reaction: transport  and concomitant phosphorylation of mannose; D-mannose + Nπ-phospho-L-histidyl-[protein] => D-mannose 6-phosphate + L-histidyl-[protein] (according to UniProt)
   modification: phosphorylation on Ser-365 [PMID 17218307]
   localization: cell membrane (according to UniProt)
- mtlA (BSU_03981): mannitol uptake and phosphorylation, control of mtlR activity
   product: mannitol-specific PTS, EIICB
   EC: 2.7.1.69
   reaction: D-mannitol + Nπ-phospho-L-histidyl-[protein] => D-mannitol 1-phosphate + L-histidyl-[protein] (according to UniProt)
   modification: phosphorylation on Ser-559 [PMID 17218307]
   localization: cell membrane (according to UniProt)
- mtlF (BSU_03982): mannitol uptake and phosphorylation
   product: mannitol-specific PTS, EIIA
- murP (BSU_01680): N-acetyl muramic acid uptake and phosphorylation
   product: N-acetyl muramic acid PTS permease, EIIBC component
   EC: 2.7.1.69
   reaction: transport and concomitant phosphorylation of N-acetyl muramic acid
- nagP (BSU_07700): N-acetylglucosamine uptake and phosphorylation
   product: N-acetylglucosamine-specific PTS, EIICB
   EC: 2.7.1.69
   localization: cell membrane [PMID 18763711]
- ptsA (BSU_22230): uptake and phosphorylation of maltose, N-acetylglucosamine, sucrose, and trehalose
   product: PTS EIIA component
- ptsG (BSU_13890): glucose transport and phosphorylation, control of glcT activity
   product: glucose permease, trigger enzyme
   EC: 2.7.1.69
   reaction: transport and phosphorylation of glucose, receives a phosphate from HPr]] at the IIA domain (His-620), the phosphate group is then transferred to the IIB domain (Cys-461) an finally to the incoming glucose. In the absence of glucose, PtsG phosphorylates and thereby inactivates the transcriptional antiterminator glcT.; D-glucose + Nπ-phospho-L-histidyl-[protein] => D-glucose-6-P + L-histidyl-[protein] (according to UniProt)
   modification: transient  phosphorylation (HPr]]-dependent) on His-620, then internal phosphotransfer from His-620 to Cys-461
   localization: membrane protein [PMID 18763711]
- sacP (BSU_38050): sucrose uptake and phosphorylation, control of sacT activity
   product: sucrose-specific PTS permease, EIIBC component
   EC: 2.7.1.69
   localization: cell membrane (according to UniProt)
- sacX (BSU_38410): sucrose uptake and phosphorylation, control of sacY activity
   product: sucrose-specific PTS permease, EIIBC component
   EC: 2.7.1.69
   localization: cell membrane (according to UniProt)
- treP (BSU_07800): trehalose uptake and phosphorylation
   product: trehalose-specific PTS permease, EIIBC component
   EC: 2.7.1.69
   reaction: α,α-trehalose + Nπ-phospho-L-histidyl-[protein] => α,α-trehalose 6-phosphate + L-histidyl-[protein] (according to UniProt)
   localization: cell membrane (according to UniProt)
- ywbA (BSU_38390): unknown
   localization: cell membrane (according to UniProt)
- yyzE (BSU_40120): unknown
